# vitamin D 25-hydroxylase
KEGG ortholog K07419
Symbol: CYP2R1
EC: 1.14.14.24

## Reactions catalysed
Calcidiol + [Oxidized NADPH---hemoprotein reductase] + H2O <=> Vitamin D3 + [Reduced NADPH---hemoprotein reductase] + Oxygen (R03611)

## Pathways
Steroid biosynthesis (map00100)
Metabolic pathways (map01100)
Biosynthesis of secondary metabolites (map01110)

## Modules
Cholecalciferol biosynthesis (M00103)

## Diseases
Vitamin D-dependent rickets (H01143)

## Functional classification
KEGG Orthology (KO) > Brite Hierarchies > Protein families: metabolism > Cytochrome P450
Enzymes > 1. Oxidoreductases > 1.14  Acting on paired donors, with incorporation or reduction of molecular oxygen > 1.14.14  With reduced flavin or flavoprotein as one donor, and incorporation of one atom of oxygen into the other donor > 1.14.14.24  vitamin D 25-hydroxylase
Cytochrome P450 > Cytochrome P450, animal type > CYP2 family

## Genes in model organisms
Homo sapiens (human): CYP2R1
Mus musculus (house mouse): Cyp2r1
Rattus norvegicus (rat): Cyp2r1
Danio rerio (zebrafish): cyp2r1

## Cross-references
GO: 0030343

## References
Shinkyo R et al. Metabolism of vitamin D by human microsomal CYP2R1. Biochem Biophys Res Commun 324:451-7 (2004) doi:10.1016/j.bbrc.2004.09.073
Cheng JB et al. De-orphanization of cytochrome P450 2R1: a microsomal vitamin D 25-hydroxilase. J Biol Chem 278:38084-93 (2003) doi:10.1074/jbc.M307028200
